Compound: Formetanate
KEGG compound C18668
Also called: Dicarzol

Properties:
* Formula: C11H15N3O2
* Exact mass: 221.1164
* Mol weight: 221.26

Classification:
* Pesticides > Pesticides > Insecticides > Acaricides

Cross-references:
* CAS: 22259-30-9
* PubChem: 124489342
* ChEBI: 38491
